Type: protein
Organism: Homo sapiens

Targets:
- [this protein] up-regulates the activity of MYC by binding. PMID 26199140
- [this protein] acts, with unknown effect, on H3-3A by methylation at Lys80. PMID 12123582
- [this protein] acts, with unknown effect, on H3-4 by methylation at Lys80. PMID 12123582
- [this protein] acts, with unknown effect, on H3C1 by methylation at Lys80. PMID 12123582
- [this protein] increases the expression of BCL2 by transcriptional regulation (indirect). PMID 27856324
- [this protein] increases the expression of HOXA9 by transcriptional regulation (indirect). PMID 20854876
- [this protein] increases the expression of MCL1 by transcriptional regulation (indirect). PMID 27856324
- [this protein] increases the expression of MEIS1 by transcriptional regulation (indirect). PMID 20854876
- [this protein] represses the expression of HECTD4 by transcriptional regulation. PMID 32814769
- [this protein] represses the expression of MYCBP2 by transcriptional regulation. PMID 32814769

Regulator: DOT1L
Identifier: Q8TEK3
Protein name: Histone-lysine N-methyltransferase, H3 lysine-79 specific